SPT21 (SGD:S000004791)
Organism: Saccharomyces cerevisiae S288C
Type: Gene Ontology causal activity model

Annotated activities:
- SPT21 acts in subtelomeric heterochromatin formation [PMID 21057056]
- SPT21 acts in rDNA heterochromatin formation [PMID 21057056]
- SPT21 has no recorded molecular function [GO_REF:0000015]
- SPT21 acts in regulation of transcription by RNA polymerase II [PMID 8035801]
- SPT21 acts in silent mating-type cassette heterochromatin formation [PMID 21057056]
Other statements:
- SPT21 (located in nucleus) [PMID 22842922]